Organism: Pithecia pithecia (White-faced saki)

Member: Cytochrome c oxidase subunit 4 isoform 1, mitochondrial, gene COX4I1, UniProt O46585
  Location: Mitochondrion inner membrane; Single-pass membrane protein
  Function: Component of the cytochrome c oxidase, the last enzyme in the mitochondrial electron transport chain which drives oxidative phosphorylation. The respiratory chain contains 3 multisubunit complexes succinate dehydrogenase (complex II, CII), ubiquinol-cytochrome c oxidoreductase (cytochrome b-c1 complex, complex III, CIII) and cytochrome c oxidase (complex IV, CIV), that cooperate to transfer electrons derived from NADH and succinate to molecular oxygen, creating an electrochemical gradient over the inner membrane that drives transmembrane transport and the ATP synthase. Cytochrome c oxidase is the component of the respiratory chain that catalyzes the reduction of oxygen to water. Electrons originating from reduced cytochrome c in the intermembrane space (IMS) are transferred via the dinuclear copper A center (CU(A)) of subunit 2 and heme A of subunit 1 to the active site in subunit 1, a binuclear center (BNC) formed by heme A3 and copper B (CU(B)). The BNC reduces molecular oxygen to 2 water molecules using 4 electrons from cytochrome c in the IMS and 4 protons from the mitochondrial matrix.
  Evidence for the pathway: by similarity

Pathway: oxidative phosphorylation (energy metabolism) in Pithecia pithecia (White-faced saki).
